MNXR118219: reaction in the MetaNetX namespace

Reaction: NADH + H(+) + (2S,3R)-2-amino-3-methyl-4-ketopentanoate = NAD(+) + (4S)-4-hydroxy-L-isoleucine
Mass and charge balanced.
EC numbers: 1.1.1

The same reaction in each source database:
- MetaCyc RXN-13637: (4S)-4-hydroxy-L-isoleucine + NAD+ = (2S,3R)-2-amino-3-methyl-4-ketopentanoate + NADH + H+
- ModelSEED rxn47862: NAD + (4S)-4-Hydroxy-L-isoleucine = NADH + H+ + (2S,3R)-2-amino-3-methyl-4-ketopentanoate
